TSPAN3
Organism: Homo sapiens
Protein name: Tetraspanin-3

Receptors in cell-cell communication lists:
1. ADAM10 (Disintegrin and metalloproteinase domain-containing protein 10): listed by Cellinker (via LIANA), NicheNet v2
2. CLDN11 (Claudin-11): listed by Cellinker (via LIANA), NicheNet v2